UMP biosynthesis via de novo pathway in Corynebacterium kroppenstedtii (strain DSM 44385 / JCM 11950 / CIP 105744 / CCUG 35717)

Class: Pyrimidine metabolism

Sub-pathway: (S)-dihydroorotate from bicarbonate
Step 2 of 3: Aspartate carbamoyltransferase catalytic subunit, gene pyrB (ckrop_3001), UniProt C4LIU1, EC 2.1.3.2
  carbamoyl phosphate + L-aspartate = N-carbamoyl-L-aspartate + phosphate + H(+) [RHEA:20013]
  Evidence for the pathway: by sequence model
